# Long-chain acyl-CoA <=> Wax ester
KEGG reaction R09474

[Equation]
Long-chain acyl-CoA <=> Wax ester

[Compounds]
Wax ester (C01629)
Long-chain acyl-CoA (C02843, C23H38N7O17P3S(CH2)2n)

[Pathways]
Cutin, suberine and wax biosynthesis (map00073)
Biosynthesis of secondary metabolites (map01110)

[Enzymes]
diacylglycerol O-acyltransferase (EC 2.3.1.20)

[Orthologs]
wax-ester synthase / diacylglycerol O-acyltransferase (WSD1, K15406): Arabidopsis AT1G72110, AT2G38995, AT3G49190, AT3G49200, AT3G49210, AT5G12420, AT5G16350, AT5G22490, WSD1, AT5G53380, FOP1
diacylglycerol/phytol O-acyltransferase (PES, K27538): Arabidopsis PES1, AT3G02030, AT3G26820, PES2, AT5G41120, AT5G41130
